Organism: Homo sapiens
Source: DisGeNet, disease

Members (5):
1. CCDC88C, CRPPA, HYDIN, IFT122, SIN3A

Category: Post-Traumatic Hydrocephalus